A KEGG ortholog group

Functional classification:
  KEGG Orthology (KO) > Brite Hierarchies > Protein families: genetic information processing > Spliceosome
  Spliceosome > Complex C > Other components > Complex C specific factors

This ortholog is nitric oxide synthase-interacting protein.
KEGG ortholog K13125
Symbol: NOSIP

Genes in model organisms:
  Homo sapiens (human): NOSIP
  Mus musculus (house mouse): Nosip
  Drosophila melanogaster (fruit fly): CG6179
  Caenorhabditis elegans (nematode): R05G6.4
  Arabidopsis thaliana (thale cress): AT1G61620
  Rattus norvegicus (rat): Nosip
  Danio rerio (zebrafish): nosip
  Oryza sativa japonica (Japanese rice): 4332437

References:
  Schleicher M et al. Cell cycle-regulated inactivation of endothelial NO synthase through NOSIP-dependent targeting to the cytoskeleton. Mol Cell Biol 25:8251-8 (2005) doi:10.1128/MCB.25.18.8251-8258.2005
